Reaction: 9,14-Decaketide intermediate 1 + 2 H2O = 3,5,7,9,11,13,15,17,19-Nonaoxo-eicosanoyl-[acp]
Not balanced or not checked.
Compounds:
- 9,14-Decaketide intermediate 1 (MNXM10468; chebi:81683), C20H17O8S*, charge 0, SMILES [*]SC(=O)CC(=O)CC(=O)CC1=CC2=CC(O)=CC(O)=C2C(O)=C1C(=O)CC(C)=O
- H2O (WATER; mnx:WATER), H2O, charge 0, SMILES [H]O[H]
- 3,5,7,9,11,13,15,17,19-Nonaoxo-eicosanoyl-[acp] (MNXM29237; chebi:31095), C20H21O10S*, charge 0, SMILES [*]SC(=O)CC(=O)CC(=O)CC(=O)CC(=O)CC(=O)CC(=O)CC(=O)CC(=O)CC(C)=O

The same reaction in each source database:
- KEGG: 3,5,7,9,11,13,15,17,19-Nonaoxo-eicosanoyl-[acp] <=> 9,14-Decaketide intermediate 1 + 2 H2O
- ModelSEED: 3,5,7,9,11,13,15,17,19-Nonaoxo-eicosanoyl-[acp] = 2 H2O + 9,14-Decaketide intermediate 1

Names: R09269; tetracenomycin F2 synthase
EC numbers: 2.3.1.235 (tetracenomycin F2 synthase); 4.2.1.-
Source identifiers: KEGG R09269, ModelSEED rxn16129
MetaNetX MNXR112704
